Wnt signaling network is broadly divided into the canonical (Beta-catenin dependent) and non-canonical (Beta-catenin independent) pathways
Roles of Wnt/β-Catenin Signaling in Osteoporosis, Disease Pathogenesis, and Natural Compound Intervention. Li Cao, et al. Biomol Ther (Seoul). 2026 Jan 1;34(1). PMC12782859, F1

The Wnt signaling network is broadly divided into the canonical (β-catenin dependent) and non-canonical (β-catenin independent) pathways. In the absence of Wnt ligands, β-catenin levels in the cytoplasm are tightly controlled by a multiprotein “destruction complex” composed of glycogen synthase kinase-3β (GSK-3β), adenomatous polyposis coli (APC), and Axin. Within this complex, β-catenin is sequentially phosphorylated and subsequently targeted for ubiquitination and proteasomal degradation, preventing its nuclear accumulation. Activation of the canonical pathway occurs when Wnt ligands, such as Wnt1 or Wnt3a, bind to frizzled (FZD) receptors together with the co-receptors LRP5/6. This ligand-receptor interaction disrupts the destruction complex, inhibits GSK-3β, and allows β-catenin to accumulate in the cytoplasm. The stabilized β-catenin then translocates into the nucleus, where it interacts with TCF/LEF transcription factors and cofactors such as CBP to activate downstream target genes involved in cell proliferation, differentiation, and survival. In contrast, the non-canonical pathways triggered by ligands such as Wnt5a utilize FZD receptors or FZD/Ror1/2 receptor complexes but function independently of β-catenin. These branches regulate processes including planar cell polarity and intracellular calcium signaling. The extracellular regulation of Wnt signaling is also critical. The co-receptor LRP5/6 contains four β-propeller (BP) domains that serve as Wnt ligand-binding sites. Inhibitors such as Dickkopf-1 (DKK1) and sclerostin can bind to LRP5/6 and block ligand access, thereby suppressing canonical signaling. DKK1 specifically interacts with the BP1 and BP3 domains of LRP5/6 and, in association with Kremen, induces receptor internalization. Sclerostin preferentially binds to the BP1 domain of LRP5/6, and its inhibitory activity is enhanced by interaction with LRP4. Additional modulators further fine-tune signaling. The secreted frizzled-related protein (sFRP) family acts as a decoy receptor by binding Wnt ligands through their cysteine-rich domains, preventing ligand interaction with FZD. The ubiquitin ligases ZNRF3 and RNF43, which are themselves Wnt target genes, mediate degradation of FZD receptors, establishing a negative feedback loop. Conversely, the R-spondin (RSPO) family of secreted proteins enhances signaling by binding to LGR receptors and promoting the degradation of ZNRF3/RNF43, thereby stabilizing FZD and amplifying pathway activity. Through this intricate interplay of activators, inhibitors, and feedback regulators, the Wnt/β-catenin system maintains a delicate balance that is essential for normal tissue development and homeostasis, while its dysregulation underlies diverse pathological conditions

Automatic matches of the figure's words to Homo sapiens gene names (unchecked): LRP4, LRP6, LRP5, RNF43, ZNRF3, ROR2, ROR1, LGR5, APC, RHOA, CTNNB1
